Possible Homo sapiens genes, matched automatically to the figure's text: SRC, SP1, MDM2, CLDN4
Possible Mus musculus genes, matched automatically to the figure's text: ras, Src, ap, Apk, Sp1, Mdm2, Cldn4

Caption: Sp1 mediated tumorigenesis in ovarian cancer (OC). Evasion in the Sp1 transcriptional activities at various levels has been found as a cause for tumorigenesis in OC cells. In OC cells, the transcription activity of Sp1 can be enhanced by various oncogenes like Ras, Src, and Raf especially through MAP3K, PI3K/AKT, and JNK1 pathway. In addition, Sp1 affects the tumorigenesis by activating the pro–oncogenes such as HBXIP, CLDN4, and MDM2, resulting in the migration of OC cells. Furthermore, Sp1 is seen to up-regulate VEGF and survivin genes, leading to angiogenesis and anti–apoptosis in the OC cells (Figures have been created with BioRender.io https://biorender.com/).
Paper: Understanding the Role of the Transcription Factor Sp1 in Ovarian Cancer: from Theory to Practice. Balachandar Vellingiri, et al. Int J Mol Sci. 2020 Feb;21(3):1153. PMC7038193, F3
Pathway figure: Sp1 mediated tumorigenesis in ovarian cancer (OC)
